Relations of Homo sapiens INTS15 in Comparative Toxicogenomics Database, through Pathway Commons

INTS15 is affected by (S)-colchicine [PMID 24211769]; Selenium [PMID 19244175]; Vitamin E [PMID 19244175]; adenine [PMID 24211769]; all-trans-retinoic acid [PMID 33167477]; bisphenol A [PMID 31601247]; cisplatin [PMID 24211769]; ethyl methanesulfonate [PMID 24211769]; etoposide [PMID 24211769]; fulvestrant [PMID 31601247]; hydroxyurea [PMID 24211769]; methyl methanesulfonate [PMID 24211769]; mitomycin C [PMID 24211769]; sunitinib [PMID 31533062]; temozolomide [PMID 31758290]; urethane [PMID 28818685].